Regulator: APBB3 (amyloid beta precursor protein binding family B member 3)
Species: Homo sapiens
Database: CollecTRI2
Regulator class: other regulator or complex
Content: signed links from curated resources and from text mining of abstracts (ExTRI2); counts in brackets are statements of an increase or a decrease

Repressed targets (1):
- TYMS (thymidylate synthetase): GOA; PMID 12089154
